ERAlpha-Negative and Triple Negative Breast Cancer: Molecular Features and Potential Therapeutic Approaches
ERα-Negative and Triple Negative Breast Cancer: Molecular Features and Potential Therapeutic Approaches. Jin-Qiang Chen, et al. Biochim Biophys Acta. ;1796(2):162-175. PMC2937358, F1

E2/ERβ-mediated signaling pathways and Interaction with BRCA1; 2) E2/GRCP-30/EGFR signaling pathway; 3) CXCL8 and related CXC Chemokines; 4) MicroRNA signatures; 5) Notch/Suvivin; 6) Akt; 7) E-cadherin/E-Selectin and 8) Osteoponin are shown. Basic shapes filled with colors indicate increased expression; Basic shapes filled without color [] indicate loss or reduced levels of the indicated proteins/receptors

Text mining of the figure suggests these Homo sapiens genes: EGFR, CDH1, CXCL2, CXCL3, CXCL6
